A compound

Properties:
- Formula: C9H13N3O7PR

Name of this compound: 5-Substituted dCMP
KEGG compound C02654

Cross-references:
- PubChem: 5627
- ChEBI: 2125
